PLC-gamma1 signalling
Signed pathway graph from Reactome. Organism: Homo sapiens.

ATP activates or gives rise to (+) Phospho-PKC-delta/epsilon; Active TrkA receptor:Phospho-PLCG1 complex; ADP
H2O activates or gives rise to (+) diacylglycerols; IP3
PIP2 activates or gives rise to (+) diacylglycerols; IP3
diacylglycerols activates or gives rise to (+) ADP
PKC-delta/epsilon activates or gives rise to (+) Phospho-PKC-delta/epsilon; ADP
Active TrkA receptor:Frs2 complex activates or gives rise to (+) ADP
IP3 receptor homotetramer activates or gives rise to (+) IP3 receptor:IP3 complex
Activated TrkA receptor complex is a complex of Active TrkA receptor:Phospho-PLCG1 complex
PLCG1 is released or formed from Active TrkA receptor:Phospho-PLCG1 complex
PLCG1 activates or gives rise to (+) IP3
Active TrkA receptor:PLCG1 complex is a complex of Activated TrkA receptor complex, PLCG1
Active TrkA receptor:PLCG1 complex activates or gives rise to (+) Active TrkA receptor:Phospho-PLCG1 complex; ADP
IP3 activates or gives rise to (+) IP3 receptor:IP3 complex
IP3 receptor:IP3 complex activates or gives rise to (+) Ca2+

Genes (1): PLCG1